GW0072
organism not stated, Comparative Toxicogenomics Database, MeSH C119543

Interactions in context:
- GW0072 binds to and results in decreased activity of PPARG protein (PMID 14586007)
- GW0072 binds to and results in increased activity of PPARG protein (PMID 12897060)
